iECED1_1282: Transport, Outer Membrane Porin (part 1 of 2)
Organism: Escherichia coli ED1a
271 reactions and 6 genes.

1. Meso-2,6-Diaminoheptanedioate transport via diffusion (extracellular to periplasm) (26DAHtex)
   Meso-2,6-Diaminoheptanedioate [extracellular space] <-> Meso-2,6-Diaminoheptanedioate [periplasm]
   Genes: phoE [ECED1_0275] or ompF [ECED1_0959] or ompC [ECED1_2681]
   MetaNetX MNXR94741

2. (R)-Propane-1,2-diol transport via diffusion (extracellular to periplasm) (12PPDRtex)
   (R)-Propane-1,2-diol [extracellular space] <-> (R)-Propane-1,2-diol [periplasm]
   Genes: phoE [ECED1_0275] or ompF [ECED1_0959] or ompC [ECED1_2681]
   MetaNetX MNXR94683

3. (S)-Propane-1,2-diol transport via diffusion (extracellular to periplasm) (12PPDStex)
   (S)-Propane-1,2-diol [extracellular space] <-> (S)-Propane-1,2-diol [periplasm]
   Genes: phoE [ECED1_0275] or ompF [ECED1_0959] or ompC [ECED1_2681]
   MetaNetX MNXR94684

4. 23cAMP transport via diffusion (extracellular to periplasm) (23CAMPtex)
   2',3'-Cyclic AMP [extracellular space] <-> 2',3'-Cyclic AMP [periplasm]
   Genes: phoE [ECED1_0275] or ompF [ECED1_0959] or ompC [ECED1_2681]
   MetaNetX MNXR94718

5. 23cCMP transport via diffusion (extracellular to periplasm) (23CCMPtex)
   2',3'-Cyclic CMP [extracellular space] <-> 2',3'-Cyclic CMP [periplasm]
   Genes: phoE [ECED1_0275] or ompF [ECED1_0959] or ompC [ECED1_2681]
   MetaNetX MNXR94720

6. 23cGMP transport via diffusion (extracellular to periplasm) (23CGMPtex)
   2',3'-Cyclic GMP [extracellular space] <-> 2',3'-Cyclic GMP [periplasm]
   Genes: phoE [ECED1_0275] or ompF [ECED1_0959] or ompC [ECED1_2681]
   MetaNetX MNXR94721

7. 23cUMP transport via diffusion (extracellular to periplasm) (23CUMPtex)
   2',3'-Cyclic UMP [extracellular space] <-> 2',3'-Cyclic UMP [periplasm]
   Genes: phoE [ECED1_0275] or ompF [ECED1_0959] or ompC [ECED1_2681]
   MetaNetX MNXR94726

8. 2,3-diaminopropionate transport via diffusion (23DAPPAtex)
   2,3-diaminopropionate [extracellular space] <-> 2,3-diaminopropionate [periplasm]
   Genes: phoE [ECED1_0275] or ompF [ECED1_0959] or ompC [ECED1_2681]
   MetaNetX MNXR94728

9. 3-hydroxypropionate transport via diffusion (extracellular to periplasm) (3HPPtex)
   3-Hydroxypropanoate [extracellular space] <-> 3-Hydroxypropanoate [periplasm]
   Genes: ompF [ECED1_0959] or ompC [ECED1_2681] or phoE [ECED1_0275]
   Rhea 34951, 34953; MetaNetX MNXR94904

10. 4-aminobutyrate transport via diffusion (extracellular to periplasm) (ABUTtex)
   4-Aminobutanoate [extracellular space] <-> 4-Aminobutanoate [periplasm]
   Genes: phoE [ECED1_0275] or ompF [ECED1_0959] or ompC [ECED1_2681]
   Rhea 35035, 35036; MetaNetX MNXR94993

11. Acetoacetate transport via diffusion (extracellular to periplasm) (ACACtex)
   Acetoacetate [extracellular space] <-> Acetoacetate [periplasm]
   Genes: phoE [ECED1_0275] or ompF [ECED1_0959] or ompC [ECED1_2681]
   Rhea 29753, 29752; MetaNetX MNXR95208

12. Acetaldehyde transport via diffusion (extracellular to periplasm) (ACALDtex)
   Acetaldehyde [extracellular space] <-> Acetaldehyde [periplasm]
   Genes: phoE [ECED1_0275] or ompF [ECED1_0959] or ompC [ECED1_2681]
   MetaNetX MNXR95212

13. N-acetyl-D-galactosamine 1-phosphate transport via diffusion (extracellular to periplasm) (ACGAL1Ptex)
   N-Acetyl-D-galactosamine 1-phosphate [extracellular space] <-> N-Acetyl-D-galactosamine 1-phosphate [periplasm]
   Genes: phoE [ECED1_0275] or ompF [ECED1_0959] or ompC [ECED1_2681]
   MetaNetX MNXR95234

14. N-acetyl-D-galactosamine transport via diffusion (extracellular to periplasm) (ACGALtex)
   N-Acetyl-D-galactosamine [extracellular space] <-> N-Acetyl-D-galactosamine [periplasm]
   Genes: phoE [ECED1_0275] or ompF [ECED1_0959] or ompC [ECED1_2681]
   MetaNetX MNXR95244

15. N-acetyl-D-glucosamine 1-phosphate transport via diffusion (extracellular to periplasm) (ACGAM1Ptex)
   N-Acetyl-D-glucosamine 1-phosphate [extracellular space] <-> N-Acetyl-D-glucosamine 1-phosphate [periplasm]
   Genes: phoE [ECED1_0275] or ompF [ECED1_0959] or ompC [ECED1_2681]
   MetaNetX MNXR95246

16. N-Acetyl-D-glucosamine transport via diffusion (extracellular to periplasm) (ACGAtex)
   N-Acetyl-D-glucosamine [extracellular space] <-> N-Acetyl-D-glucosamine [periplasm]
   Genes: phoE [ECED1_0275] or ompF [ECED1_0959] or ompC [ECED1_2681]
   MetaNetX MNXR95252

17. LalaDgluMdap (tripeptide) transport via diffusion (extracellular to periplasm) (3PEPTtex)
   L-alanine-D-glutamate-meso-2,6-diaminoheptanedioate [extracellular space] <-> L-alanine-D-glutamate-meso-2,6-diaminoheptanedioate [periplasm]
   Genes: phoE [ECED1_0275] or ompF [ECED1_0959] or ompC [ECED1_2681]
   MetaNetX MNXR94971

18. 3UMP transport via diffusion (extracellular to periplasm) (3UMPtex)
   3 UMP [extracellular space] <-> 3 UMP [periplasm]
   Genes: phoE [ECED1_0275] or ompF [ECED1_0959] or ompC [ECED1_2681]
   MetaNetX MNXR94983

19. 4-hydroxyphenylacetaldehyde transport via diffusion (extracellular to periplasm) (4HOXPACDtex)
   4-Hydroxyphenylacetaldehyde [extracellular space] <-> 4-Hydroxyphenylacetaldehyde [periplasm]
   Genes: phoE [ECED1_0275] or ompF [ECED1_0959] or ompC [ECED1_2681]
   MetaNetX MNXR95017

20. N-acetyl-D-mannosamine transport via diffusion (extracellular to periplasm) (ACMANAtex)
   N-Acetyl-D-mannosamine [extracellular space] <-> N-Acetyl-D-mannosamine [periplasm]
   Genes: phoE [ECED1_0275] or ompF [ECED1_0959] or ompC [ECED1_2681]
   MetaNetX MNXR95277

21. N-acetylmuramate transport via diffusion (extracellular to periplasm) (ACMUMtex)
   N-Acetylmuramate [extracellular space] -> N-Acetylmuramate [periplasm]
   Genes: phoE [ECED1_0275] or ompF [ECED1_0959] or ompC [ECED1_2681]
   MetaNetX MNXR95279

22. LalaDgluMdapDala (pentapeptide) transport via diffusion (extracellular to periplasm) (4PEPTtex)
   L-alanine-D-glutamate-meso-2,6-diaminoheptanedioate-D-alanine [extracellular space] <-> L-alanine-D-glutamate-meso-2,6-diaminoheptanedioate-D-alanine [periplasm]
   Genes: phoE [ECED1_0275] or ompF [ECED1_0959] or ompC [ECED1_2681]
   MetaNetX MNXR95051

23. 5-Dehydro-D-gluconate transport via diffusion (extracellular to periplasm) (5DGLCNtex)
   5-Dehydro-D-gluconate [extracellular space] <-> 5-Dehydro-D-gluconate [periplasm]
   Genes: phoE [ECED1_0275] or ompF [ECED1_0959] or ompC [ECED1_2681]
   MetaNetX MNXR95067

24. 5-Methylthio-D-ribose transport via proton diffusion (extracellular to periplasm) (5MTRtex)
   5-Methylthio-D-ribose [extracellular space] <-> 5-Methylthio-D-ribose [periplasm]
   Genes: ompF [ECED1_0959] or ompC [ECED1_2681] or phoE [ECED1_0275]
   Rhea 34955, 34958; MetaNetX MNXR95091

25. Agmatine transport via diffusion (extracellular to periplasm) (AGMtex)
   Agmatine [extracellular space] <-> Agmatine [periplasm]
   Genes: phoE [ECED1_0275] or ompF [ECED1_0959] or ompC [ECED1_2681]
   MetaNetX MNXR95556

26. O-Acetyl-L-serine transport via diffusion (extracellular to periplasm) (ACSERtex)
   O-Acetyl-L-serine [extracellular space] <-> O-Acetyl-L-serine [periplasm]
   Genes: ompC [ECED1_2681] or phoE [ECED1_0275] or ompF [ECED1_0959]
   Rhea 29659, 29660; MetaNetX MNXR95416

27. Acetate transport via diffusion (extracellular to periplasm) (ACtex)
   Acetate [extracellular space] <-> Acetate [periplasm]
   Genes: phoE [ECED1_0275] or ompF [ECED1_0959] or ompC [ECED1_2681]
   Rhea 27817, 27814; MetaNetX MNXR95431

28. Alpha-ketoglutarate transport via diffusion (extracellular to periplasm) (AKGtex)
   2-Oxoglutarate [extracellular space] <-> 2-Oxoglutarate [periplasm]
   Genes: phoE [ECED1_0275] or ompF [ECED1_0959] or ompC [ECED1_2681]
   MetaNetX MNXR95663

29. D-alanyl-D-alanine (DalaDala) transport via diffusion (extracellular to periplasm) (ALAALAtex)
   D-Alanyl-D-alanine [extracellular space] <-> D-Alanyl-D-alanine [periplasm]
   Genes: phoE [ECED1_0275] or ompF [ECED1_0959] or ompC [ECED1_2681]
   MetaNetX MNXR95679

30. Adenine transport via diffusion (extracellular to periplasm) (ADEtex)
   Adenine [extracellular space] <-> Adenine [periplasm]
   Genes: phoE [ECED1_0275] or ompF [ECED1_0959] or ompC [ECED1_2681]
   MetaNetX MNXR95445

31. L-alanine transport via diffusion (extracellular to periplasm) (ALAtex)
   L-Alanine [extracellular space] <-> L-Alanine [periplasm]
   Genes: phoE [ECED1_0275] or ompF [ECED1_0959] or ompC [ECED1_2681]
   MetaNetX MNXR95706

32. Allantoin transport via diffusion (extracellular to periplasm) (ALLTNtex)
   Allantoin [extracellular space] <-> Allantoin [periplasm]
   Genes: phoE [ECED1_0275] or ompF [ECED1_0959] or ompC [ECED1_2681]
   MetaNetX MNXR95771

33. Allose transport via diffusion (extracellular to periplasm) (ALLtex)
   D-Allose [extracellular space] <-> D-Allose [periplasm]
   Genes: phoE [ECED1_0275] or ompF [ECED1_0959] or ompC [ECED1_2681]
   MetaNetX MNXR95776

34. Dihydroxyphenylacetaldehyde transport via diffusion (extracellular to periplasm) (34dhpactex)
   3,4-Dihydroxyphenylacetaldehyde [extracellular space] <-> 3,4-Dihydroxyphenylacetaldehyde [periplasm]
   Genes: phoE [ECED1_0275] or ompF [ECED1_0959] or ompC [ECED1_2681]
   MetaNetX MNXR94848

35. L-ascorbate transport via diffusion (extracellular to periplasm) (ASCBtex)
   L-Ascorbate [extracellular space] <-> L-Ascorbate [periplasm]
   Genes: phoE [ECED1_0275] or ompF [ECED1_0959] or ompC [ECED1_2681]
   MetaNetX MNXR138070

36. AMP transport via diffusion (extracellular to periplasm) (AMPtex)
   AMP [extracellular space] <-> AMP [periplasm]
   Genes: ompC [ECED1_2681] or ompF [ECED1_0959] or phoE [ECED1_0275]
   MetaNetX MNXR95830

37. GlcNAc-anhMurNAc transport via diffusion (extracellular to periplasm) (ANHGMtex)
   N-Acetyl-D-glucosamine(anhydrous)N-Acetylmuramic acid [extracellular space] <-> N-Acetyl-D-glucosamine(anhydrous)N-Acetylmuramic acid [periplasm]
   Genes: phoE [ECED1_0275] or ompF [ECED1_0959] or ompC [ECED1_2681]
   MetaNetX MNXR95839

38. L-asparagine transport via diffusion (extracellular to periplasm) (ASNtex)
   L-Asparagine [extracellular space] <-> L-Asparagine [periplasm]
   Genes: phoE [ECED1_0275] or ompF [ECED1_0959] or ompC [ECED1_2681]
   MetaNetX MNXR96069

39. Arsenite transport via diffusion (extracellular to periplasm) (ASO3tex)
   Arsenite [extracellular space] <-> Arsenite [periplasm]
   Genes: phoE [ECED1_0275] or ompF [ECED1_0959] or ompC [ECED1_2681]
   MetaNetX MNXR96073

40. 3AMP transport via diffusion (extracellular to periplasm) (3AMPtex)
   3 AMP [extracellular space] <-> 3 AMP [periplasm]
   Genes: phoE [ECED1_0275] or ompF [ECED1_0959] or ompC [ECED1_2681]
   MetaNetX MNXR94857

41. 3CMP transport via diffusion (extracellular to periplasm) (3CMPtex)
   3 CMP [extracellular space] <-> 3 CMP [periplasm]
   Genes: phoE [ECED1_0275] or ompF [ECED1_0959] or ompC [ECED1_2681]
   MetaNetX MNXR94861

42. 3GMP transport via diffusion (extracellular to periplasm) (3GMPtex)
   Guanosine 3 phosphate [extracellular space] <-> Guanosine 3 phosphate [periplasm]
   Genes: ompF [ECED1_0959] or ompC [ECED1_2681] or phoE [ECED1_0275]
   MetaNetX MNXR94868

43. L-aspartate transport via diffusion (extracellular to periplasm) (ASPtex)
   L-Aspartate [extracellular space] <-> L-Aspartate [periplasm]
   Genes: phoE [ECED1_0275] or ompF [ECED1_0959] or ompC [ECED1_2681]
   MetaNetX MNXR96107

44. Arbutin transport via diffusion (extracellular to periplasm) (ARBTtex)
   Arbutin [extracellular space] -> Arbutin [periplasm]
   Genes: ompC [ECED1_2681] or phoE [ECED1_0275] or ompF [ECED1_0959]
   Rhea 35024, 35025; MetaNetX MNXR95933

45. Beta-alanine transport via diffusion (extracellular to periplasm) (BALAtex)
   Beta-Alanine [extracellular space] <-> Beta-Alanine [periplasm]
   Genes: phoE [ECED1_0275] or ompF [ECED1_0959] or ompC [ECED1_2681]
   MetaNetX MNXR95682

46. L-arabinose transport via diffusion (extracellular to periplasm) (ARBtex)
   L-Arabinose [extracellular space] <-> L-Arabinose [periplasm]
   Genes: phoE [ECED1_0275] or ompF [ECED1_0959] or ompC [ECED1_2681]
   MetaNetX MNXR95913

47. Biotin transport via diffusion (extracellular to periplasm) (BTNtex)
   Biotin [extracellular space] <-> Biotin [periplasm]
   Genes: ompC [ECED1_2681] or phoE [ECED1_0275] or ompF [ECED1_0959]
   Rhea 28459, 28461; MetaNetX MNXR96333

48. Butanesulfonate transport via diffusion (extracellular to periplasm) (BUTSO3tex)
   Butanesulfonate [extracellular space] <-> Butanesulfonate [periplasm]
   Genes: phoE [ECED1_0275] or ompF [ECED1_0959] or ompC [ECED1_2681]
   MetaNetX MNXR96351

49. Butyrate transport via diffusion (extracellular to periplasm) (BUTtex)
   Butyrate (n-C4:0) [extracellular space] <-> Butyrate (n-C4:0) [periplasm]
   Genes: phoE [ECED1_0275] or ompF [ECED1_0959] or ompC [ECED1_2681]
   MetaNetX MNXR96352

50. L-arginine transport via diffusion (extracellular to periplasm) (ARGtex)
   L-Arginine [extracellular space] <-> L-Arginine [periplasm]
   Genes: phoE [ECED1_0275] or ompF [ECED1_0959] or ompC [ECED1_2681]
   Rhea 32145, 32143; MetaNetX MNXR95951

51. Calcium (Ca+2) transport via diffusion (extracellular to periplasm) (CA2tex), EC 3.6.3.8
   Calcium [extracellular space] <-> Calcium [periplasm]
   Genes: phoE [ECED1_0275] or ompF [ECED1_0959] or ompC [ECED1_2681]
   Rhea 29671, 29674; MetaNetX MNXR96436

52. Chloride (Cl-1) transport via diffusion (extracellular to periplasm) (CLtex)
   Chloride [extracellular space] <-> Chloride [periplasm]
   Genes: phoE [ECED1_0275] or ompF [ECED1_0959] or ompC [ECED1_2681]
   Rhea 29823, 29824; MetaNetX MNXR96797

53. CMP transport via diffusion (extracellular to periplasm) (CMPtex)
   CMP [extracellular space] <-> CMP [periplasm]
   Genes: phoE [ECED1_0275] or ompF [ECED1_0959] or ompC [ECED1_2681]
   MetaNetX MNXR96806

54. Chloramphenicol transport via diffusion (extracellular to periplasm) (CMtex)
   Chloramphenicol [extracellular space] <-> Chloramphenicol [periplasm]
   Genes: ompC [ECED1_2681] or ompF [ECED1_0959] or phoE [ECED1_0275]
   Rhea 35288, 35290; MetaNetX MNXR96808

55. CO2 transport via diffusion (extracellular to periplasm) (CO2tex)
   CO2 [extracellular space] <-> CO2 [periplasm]
   Genes: phoE [ECED1_0275] or ompF [ECED1_0959] or ompC [ECED1_2681]
   MetaNetX MNXR96810

56. Cobalt (Co+2) transport via diffusion (extracellular to periplasm) (COBALT2tex)
   Co2+ [extracellular space] <-> Co2+ [periplasm]
   Genes: phoE [ECED1_0275] or ompF [ECED1_0959] or ompC [ECED1_2681]
   Rhea 28579, 28580; MetaNetX MNXR96821

57. Cadmium (Cd+2) transport via diffusion (extracellular to periplasm) (CD2tex)
   Cadmium [extracellular space] <-> Cadmium [periplasm]
   Genes: phoE [ECED1_0275] or ompF [ECED1_0959] or ompC [ECED1_2681]
   Rhea 28709, 28708; MetaNetX MNXR96499

58. L-Cysteinylglycine transport via diffusion (extracellular to periplasm) (CGLYtex)
   Cys Gly [extracellular space] <-> Cys Gly [periplasm]
   Genes: phoE [ECED1_0275] or ompF [ECED1_0959] or ompC [ECED1_2681]
   MetaNetX MNXR96658

59. Choline transport via diffusion (extracellular to periplasm) (CHLtex)
   Choline [extracellular space] <-> Choline [periplasm]
   Genes: phoE [ECED1_0275] or ompF [ECED1_0959] or ompC [ECED1_2681]
   Rhea 32753, 32754; MetaNetX MNXR96693

60. Chitobiose transport via diffusion (extracellular to periplasm) (CHTBStex)
   N,N'-diacetylchitobiose [extracellular space] <-> N,N'-diacetylchitobiose [periplasm]
   Genes: ompC [ECED1_2681] or ompF [ECED1_0959] or phoE [ECED1_0275]
   MetaNetX MNXR138171

61. D-carnitine transport via diffusion (extracellular to periplasm) (CRNDtex)
   D-Carnitine [extracellular space] <-> D-Carnitine [periplasm]
   Genes: ompC [ECED1_2681] or ompF [ECED1_0959] or phoE [ECED1_0275]
   Rhea 35067, 35068; MetaNetX MNXR96904

62. Citrate transport via diffusion (extracellular to periplasm) (CITtex)
   Citrate [extracellular space] <-> Citrate [periplasm]
   Genes: phoE [ECED1_0275] or ompF [ECED1_0959] or ompC [ECED1_2681]
   Rhea 33184, 33186; MetaNetX MNXR96756

63. L-carnitine transport via diffusion (extracellular to periplasm) (CRNtex)
   L-Carnitine [extracellular space] <-> L-Carnitine [periplasm]
   Genes: phoE [ECED1_0275] or ompF [ECED1_0959] or ompC [ECED1_2681]
   Rhea 34962, 34960; MetaNetX MNXR96906

64. Cytosine transport via diffusion (extracellular to periplasm) (CSNtex)
   Cytosine [extracellular space] <-> Cytosine [periplasm]
   Genes: phoE [ECED1_0275] or ompF [ECED1_0959] or ompC [ECED1_2681]
   MetaNetX MNXR96928

65. 1,5-Diaminopentane transport via diffusion (extracellular to periplasm) (DAPtex)
   1,5-Diaminopentane [extracellular space] <-> 1,5-Diaminopentane [periplasm]
   Genes: phoE [ECED1_0275] or ompF [ECED1_0959] or ompC [ECED1_2681]
   MetaNetX MNXR97147

66. Copper (Cu+2) transport via diffusion (extracellular to periplasm) (CU2tex)
   Copper [extracellular space] <-> Copper [periplasm]
   Genes: ompC [ECED1_2681] or phoE [ECED1_0275] or ompF [ECED1_0959]
   Rhea 28705, 28706; MetaNetX MNXR96951

67. DIMP transport via diffusion (extracellular to periplasm) (DIMPtex)
   DIMP C10H12N4O7P [extracellular space] <-> DIMP C10H12N4O7P [periplasm]
   Genes: phoE [ECED1_0275] or ompF [ECED1_0959] or ompC [ECED1_2681]
   MetaNetX MNXR97463

68. Deoxyinosine transport via diffusion (extracellular to periplasm) (DINStex)
   Deoxyinosine [extracellular space] <-> Deoxyinosine [periplasm]
   Genes: phoE [ECED1_0275] or ompF [ECED1_0959] or ompC [ECED1_2681]
   MetaNetX MNXR97466

69. Copper (Cu+1) transport via diffusion (extracellular to periplasm) (CUtex)
   Cu+ [extracellular space] <-> Cu+ [periplasm]
   Genes: phoE [ECED1_0275] or ompF [ECED1_0959] or ompC [ECED1_2681]
   MetaNetX MNXR96954

70. Cyanide transport via diffusion (extracellular to periplasm) (CYANtex)
   Hydrogen cyanide [extracellular space] <-> Hydrogen cyanide [periplasm]
   Genes: phoE [ECED1_0275] or ompF [ECED1_0959] or ompC [ECED1_2681]
   MetaNetX MNXR96957

71. Cyanate transport via diffusion (extracellular to periplasm) (CYNTtex)
   Cyanate [extracellular space] <-> Cyanate [periplasm]
   Genes: phoE [ECED1_0275] or ompF [ECED1_0959] or ompC [ECED1_2681]
   MetaNetX MNXR96963

72. Dimethyl sulfoxide transport via diffusion (extracellular to periplasm) (DMSOtex)
   Dimethyl sulfoxide [extracellular space] <-> Dimethyl sulfoxide [periplasm]
   Genes: phoE [ECED1_0275] or ompF [ECED1_0959] or ompC [ECED1_2681]
   Rhea 29700, 29701; MetaNetX MNXR97533

73. D-cysteine transport via diffusion (extracellular to periplasm) (CYSDtex)
   D-Cysteine [extracellular space] <-> D-Cysteine [periplasm]
   Genes: phoE [ECED1_0275] or ompF [ECED1_0959] or ompC [ECED1_2681]
   MetaNetX MNXR96997

74. Dimethyl sulfide transport via diffusion (extracellular to periplasm) (DMStex)
   Dimethyl sulfide [extracellular space] <-> Dimethyl sulfide [periplasm]
   Genes: phoE [ECED1_0275] or ompF [ECED1_0959] or ompC [ECED1_2681]
   MetaNetX MNXR97534

75. Dopamine transport via diffusion (extracellular to periplasm) (DOPAtex)
   Dopamine [extracellular space] <-> Dopamine [periplasm]
   Genes: phoE [ECED1_0275] or ompF [ECED1_0959] or ompC [ECED1_2681]
   MetaNetX MNXR97758

76. Doxorubicin transport via diffusion (extracellular to periplasm) (DOXRBCNtex)
   Doxorubicin [extracellular space] <-> Doxorubicin [periplasm]
   Genes: ompC [ECED1_2681] or ompF [ECED1_0959] or phoE [ECED1_0275]
   Rhea 35079, 35081; MetaNetX MNXR97760

77. L-cysteine transport via diffusion (extracellular to periplasm) (CYStex)
   L-Cysteine [extracellular space] <-> L-Cysteine [periplasm]
   Genes: phoE [ECED1_0275] or ompF [ECED1_0959] or ompC [ECED1_2681]
   Rhea 29655, 29656; MetaNetX MNXR97029

78. D-serine transport via diffusion (extracellular to periplasm) (DSERtex)
   D-Serine [extracellular space] <-> D-Serine [periplasm]
   Genes: phoE [ECED1_0275] or ompF [ECED1_0959] or ompC [ECED1_2681]
   Rhea 29457, 29456; MetaNetX MNXR97799

79. Cytidine transport via diffusion (extracellular to periplasm) (CYTDtex)
   Cytidine [extracellular space] <-> Cytidine [periplasm]
   Genes: phoE [ECED1_0275] or ompF [ECED1_0959] or ompC [ECED1_2681]
   MetaNetX MNXR97043

80. DTMP transport via diffusion (extracellular to periplasm) (DTMPtex)
   DTMP [extracellular space] <-> DTMP [periplasm]
   Genes: phoE [ECED1_0275] or ompF [ECED1_0959] or ompC [ECED1_2681]
   MetaNetX MNXR97806

81. DUMP transport via diffusion (extracellular to periplasm) (DUMPtex)
   DUMP [extracellular space] <-> DUMP [periplasm]
   Genes: phoE [ECED1_0275] or ompF [ECED1_0959] or ompC [ECED1_2681]
   MetaNetX MNXR97813

82. D-lactate transport via diffusion (extracellular to periplasm) (D_LACtex)
   D-Lactate [extracellular space] <-> D-Lactate [periplasm]
   Genes: phoE [ECED1_0275] or ompF [ECED1_0959] or ompC [ECED1_2681]
   MetaNetX MNXR97840

83. D-Alanine transport via diffusion (extracellular to periplasm) (DALAtex)
   D-Alanine [extracellular space] <-> D-Alanine [periplasm]
   Genes: phoE [ECED1_0275] or ompF [ECED1_0959] or ompC [ECED1_2681]
   MetaNetX MNXR95702

84. DAMP transport via diffusion (extracellular to periplasm) (DAMPtex)
   DAMP [extracellular space] <-> DAMP [periplasm]
   Genes: phoE [ECED1_0275] or ompF [ECED1_0959] or ompC [ECED1_2681]
   MetaNetX MNXR97136

85. Decanoate transport via diffusion (extracellular to periplasm) (DCAtex)
   Decanoate (n-C10:0) [extracellular space] <-> Decanoate (n-C10:0) [periplasm]
   Genes: phoE [ECED1_0275] or ompF [ECED1_0959] or ompC [ECED1_2681]
   MetaNetX MNXR97181

86. DCMP transport via diffusion (extracellular to periplasm) (DCMPtex)
   DCMP [extracellular space] <-> DCMP [periplasm]
   Genes: phoE [ECED1_0275] or ompF [ECED1_0959] or ompC [ECED1_2681]
   MetaNetX MNXR97186

87. Formaldehyde transport via diffusion (extracellular to periplasm) (FALDtex)
   Formaldehyde [extracellular space] <-> Formaldehyde [periplasm]
   Genes: phoE [ECED1_0275] or ompF [ECED1_0959] or ompC [ECED1_2681]
   MetaNetX MNXR99238

88. Ethanolamine transport via diffusion (extracellular) (ETHAtex)
   Ethanolamine [extracellular space] <-> Ethanolamine [periplasm]
   Genes: phoE [ECED1_0275] or ompF [ECED1_0959] or ompC [ECED1_2681]
   Rhea 32750, 32749; MetaNetX MNXR97974

89. Ethanesulfonate transport via diffusion (extracellular to periplasm) (ETHSO3tex)
   Ethanesulfonate [extracellular space] <-> Ethanesulfonate [periplasm]
   Genes: phoE [ECED1_0275] or ompF [ECED1_0959] or ompC [ECED1_2681]
   MetaNetX MNXR97978

90. Ethanol transport via diffusion (extracellular to periplasm) (ETOHtex)
   Ethanol [extracellular space] <-> Ethanol [periplasm]
   Genes: phoE [ECED1_0275] or ompF [ECED1_0959] or ompC [ECED1_2681]
   Rhea 35269, 35267; MetaNetX MNXR97980

91. Iron (II) transport via diffusion (extracellular to periplasm) (FE2tex)
   Fe2+ [extracellular space] <-> Fe2+ [periplasm]
   Genes: phoE [ECED1_0275] or ompF [ECED1_0959] or ompC [ECED1_2681]
   Rhea 28488, 28487; MetaNetX MNXR99505

92. Fructose 6-phosphate transport via diffusion (extracellular to periplasm) (F6Ptex)
   D-Fructose 6-phosphate [extracellular space] <-> D-Fructose 6-phosphate [periplasm]
   Genes: phoE [ECED1_0275] or ompF [ECED1_0959] or ompC [ECED1_2681]
   MetaNetX MNXR99076

93. Iron (III) transport via diffusion (extracellular to periplasm) (FE3tex)
   Iron (Fe3+) [extracellular space] <-> Iron (Fe3+) [periplasm]
   Genes: phoE [ECED1_0275] or ompF [ECED1_0959] or ompC [ECED1_2681]
   Rhea 34973, 34972; MetaNetX MNXR99522

94. L-fucose transport via diffusion (extracellular to periplasm) (FUCtex)
   L-Fucose [extracellular space] <-> L-Fucose [periplasm]
   Genes: phoE [ECED1_0275] or ompF [ECED1_0959] or ompC [ECED1_2681]
   MetaNetX MNXR99704

95. 2-dehydro-3-deoxy-D-gluconate transport via diffusion (extracellular to periplasm) (DDGLCNtex)
   2-Dehydro-3-deoxy-D-gluconate [extracellular space] <-> 2-Dehydro-3-deoxy-D-gluconate [periplasm]
   Genes: ompF [ECED1_0959] or ompC [ECED1_2681] or phoE [ECED1_0275]
   MetaNetX MNXR138208

96. Fumarate transport via diffusion (extracellular to periplasm) (FUMtex)
   Fumarate [extracellular space] <-> Fumarate [periplasm]
   Genes: phoE [ECED1_0275] or ompF [ECED1_0959] or ompC [ECED1_2681]
   MetaNetX MNXR99715

97. Fusidic acid transport via diffusion (extracellular to periplasm) (FUSAtex)
   Fusidic acid [extracellular space] <-> Fusidic acid [periplasm]
   Genes: ompC [ECED1_2681] or ompF [ECED1_0959] or phoE [ECED1_0275]
   Rhea 35106, 35105; MetaNetX MNXR99717

98. D-glucose 1-phosphate transport via diffusion (G1Ptex)
   D-Glucose 1-phosphate [extracellular space] <-> D-Glucose 1-phosphate [periplasm]
   Genes: phoE [ECED1_0275] or ompF [ECED1_0959] or ompC [ECED1_2681]
   MetaNetX MNXR99849

99. Glycero-3-phosphocholine transport via diffusion (extracellular to periplasm) (G3PCtex)
   Sn-Glycero-3-phosphocholine [extracellular space] <-> Sn-Glycero-3-phosphocholine [periplasm]
   Genes: phoE [ECED1_0275] or ompF [ECED1_0959] or ompC [ECED1_2681]
   Rhea 32912, 32911; MetaNetX MNXR99874

100. Glycero-3-phosphoethanolamine transport via diffusion (extracellular to periplasm) (G3PEtex)
   Sn-Glycero-3-phosphoethanolamine [extracellular space] <-> Sn-Glycero-3-phosphoethanolamine [periplasm]
   Genes: ompF [ECED1_0959] or ompC [ECED1_2681] or phoE [ECED1_0275]
   MetaNetX MNXR99884

101. Glycerophoglycerol transport via diffusion (extracellular to periplasm) (G3PGtex)
   Glycerophosphoglycerol [extracellular space] <-> Glycerophosphoglycerol [periplasm]
   Genes: phoE [ECED1_0275] or ompF [ECED1_0959] or ompC [ECED1_2681]
   MetaNetX MNXR99886

102. DGMP transport via diffusion (extracellular to periplasm) (DGMPtex)
   DGMP [extracellular space] <-> DGMP [periplasm]
   Genes: phoE [ECED1_0275] or ompF [ECED1_0959] or ompC [ECED1_2681]
   MetaNetX MNXR97322

103. Glycero-3-phospho-1-inositol transport via diffusion (extracellular to periplasm) (G3PItex)
   Sn-Glycero-3-phospho-1-inositol [extracellular space] <-> Sn-Glycero-3-phospho-1-inositol [periplasm]
   Genes: phoE [ECED1_0275] or ompF [ECED1_0959] or ompC [ECED1_2681]
   Rhea 32918, 32917; MetaNetX MNXR99888

104. Glycerophosphserine transport via diffusion (extracellular to periplasm) (G3PStex)
   Glycerophosphoserine [extracellular space] <-> Glycerophosphoserine [periplasm]
   Genes: phoE [ECED1_0275] or ompF [ECED1_0959] or ompC [ECED1_2681]
   MetaNetX MNXR99893

105. Formate transport via diffusion (extracellular to periplasm) (FORtex)
   Formate [extracellular space] <-> Formate [periplasm]
   Genes: phoE [ECED1_0275] or ompF [ECED1_0959] or ompC [ECED1_2681]
   Rhea 29681, 29680; MetaNetX MNXR99620

106. Glucose 6-phosphate transport via diffusion (extracellular to periplasm) (G6Ptex)
   D-Glucose 6-phosphate [extracellular space] <-> D-Glucose 6-phosphate [periplasm]
   Genes: phoE [ECED1_0275] or ompF [ECED1_0959] or ompC [ECED1_2681]
   MetaNetX MNXR99915

107. D-galactose 1-phosphate transport via diffusion (extracellular to periplasm) (GAL1Ptex)
   Alpha-D-Galactose 1-phosphate [extracellular space] <-> Alpha-D-Galactose 1-phosphate [periplasm]
   Genes: phoE [ECED1_0275] or ompF [ECED1_0959] or ompC [ECED1_2681]
   MetaNetX MNXR99923

108. Beta D-galactose transport via diffusion (extracellular to periplasm) (GALBDtex)
   Beta D-Galactose [extracellular space] <-> Beta D-Galactose [periplasm]
   Genes: phoE [ECED1_0275] or ompF [ECED1_0959] or ompC [ECED1_2681]
   MetaNetX MNXR99953

109. Deoxyguanosine transport via diffusion (extracellular to periplasm) (DGSNtex)
   Deoxyguanosine [extracellular space] <-> Deoxyguanosine [periplasm]
   Genes: phoE [ECED1_0275] or ompF [ECED1_0959] or ompC [ECED1_2681]
   MetaNetX MNXR97324

110. Fructoselysine transporter via diffusion (extracellular) (FRULYStex)
   Fructoselysine [extracellular space] <-> Fructoselysine [periplasm]
   Genes: phoE [ECED1_0275] or ompF [ECED1_0959] or ompC [ECED1_2681]
   Rhea 28457, 28455; MetaNetX MNXR99657

111. D-fructuronate transport via diffusion (extracellular) (FRUURtex)
   D-Fructuronate [extracellular space] <-> D-Fructuronate [periplasm]
   Genes: phoE [ECED1_0275] or ompF [ECED1_0959] or ompC [ECED1_2681]
   MetaNetX MNXR99659

112. L-galactonate transport via diffusion (extracellular to periplasm) (GALCTNLtex)
   L-Galactonate [extracellular space] <-> L-Galactonate [periplasm]
   Genes: ompC [ECED1_2681] or ompF [ECED1_0959] or phoE [ECED1_0275]
   MetaNetX MNXR99959

113. D-galactonate transport via diffusion (extracellular to periplasm) (GALCTNtex)
   D-Galactonate [extracellular space] <-> D-Galactonate [periplasm]
   Genes: phoE [ECED1_0275] or ompF [ECED1_0959] or ompC [ECED1_2681]
   MetaNetX MNXR99961

114. D-fructose transport via diffusion (extracellular to periplasm) (FRUtex)
   D-Fructose [extracellular space] <-> D-Fructose [periplasm]
   Genes: phoE [ECED1_0275] or ompF [ECED1_0959] or ompC [ECED1_2681]
   MetaNetX MNXR99663

115. D-galactarte transport via diffusion (extracellular to periplasm) (GALCTtex)
   D-Galactarate [extracellular space] <-> D-Galactarate [periplasm]
   Genes: phoE [ECED1_0275] or ompF [ECED1_0959] or ompC [ECED1_2681]
   Rhea 28478, 28480; MetaNetX MNXR99963

116. Galactitol transport via diffusion (extracellular to periplasm) (GALTtex)
   Galactitol [extracellular space] <-> Galactitol [periplasm]
   Genes: phoE [ECED1_0275] or ompF [ECED1_0959] or ompC [ECED1_2681]
   Rhea 33146, 33144; MetaNetX MNXR100019

117. L-glutamine transport via diffusion (extracellular to periplasm) (GLNtex)
   L-Glutamine [extracellular space] <-> L-Glutamine [periplasm]
   Genes: phoE [ECED1_0275] or ompF [ECED1_0959] or ompC [ECED1_2681]
   MetaNetX MNXR100259

118. D-galacturonate transport via diffusion (extracellular to periplasm) (GALURtex)
   D-Galacturonate [extracellular space] <-> D-Galacturonate [periplasm]
   Genes: phoE [ECED1_0275] or ompF [ECED1_0959] or ompC [ECED1_2681]
   MetaNetX MNXR100021

119. D-galactose transport via diffusion (extracellular to periplasm) (GALtex)
   D-Galactose [extracellular space] <-> D-Galactose [periplasm]
   Genes: phoE [ECED1_0275] or ompF [ECED1_0959] or ompC [ECED1_2681]
   Rhea 34918, 34917; MetaNetX MNXR100025

120. Dihydroxyacetone transport via diffusion (extracellular to periplasm) (DHAtex)
   Dihydroxyacetone [extracellular space] <-> Dihydroxyacetone [periplasm]
   Genes: phoE [ECED1_0275] or ompF [ECED1_0959] or ompC [ECED1_2681]
   MetaNetX MNXR97367

121. D-glucosamine 6-phosphate transport via diffusion (extracellular to periplasm) (GAMAN6Ptex)
   D-Glucosamine 6-phosphate [extracellular space] <-> D-Glucosamine 6-phosphate [periplasm]
   Genes: phoE [ECED1_0275] or ompF [ECED1_0959] or ompC [ECED1_2681]
   MetaNetX MNXR100031

122. D-glucosamine transport via diffusion (extracellular to periplasm) (GAMtex)
   D-Glucosamine [extracellular space] <-> D-Glucosamine [periplasm]
   Genes: phoE [ECED1_0275] or ompF [ECED1_0959] or ompC [ECED1_2681]
   MetaNetX MNXR100035

123. Gamma-butyrobetaine transport via diffusion (extracellular to periplasm) (GBBTNtex)
   Gamma-butyrobetaine [extracellular space] <-> Gamma-butyrobetaine [periplasm]
   Genes: phoE [ECED1_0275] or ompF [ECED1_0959] or ompC [ECED1_2681]
   Rhea 32838, 32837; MetaNetX MNXR100053

124. L-glutamate transport via diffusion (extracellular to periplasm) (GLUtex)
   L-Glutamate [extracellular space] <-> L-Glutamate [periplasm]
   Genes: phoE [ECED1_0275] or ompF [ECED1_0959] or ompC [ECED1_2681]
   MetaNetX MNXR100301

125. Glyceraldehyde transport via diffusion (extracellular to periplasm) (GLYALDtex)
   D-Glyceraldehyde [extracellular space] <-> D-Glyceraldehyde [periplasm]
   Genes: phoE [ECED1_0275] or ompF [ECED1_0959] or ompC [ECED1_2681]
   MetaNetX MNXR100311

126. Glycine betaine transport via diffusion (extracellular to periplasm) (GLYBtex)
   Glycine betaine [extracellular space] <-> Glycine betaine [periplasm]
   Genes: phoE [ECED1_0275] or ompF [ECED1_0959] or ompC [ECED1_2681]
   Rhea 28945, 28944; MetaNetX MNXR100317

127. GDP transport via diffusion (extracellular to periplasm) (GDPtex)
   GDP [extracellular space] <-> GDP [periplasm]
   Genes: ompC [ECED1_2681] or ompF [ECED1_0959] or phoE [ECED1_0275]
   MetaNetX MNXR100096

128. Glycerol-2-phosphate transport via diffusion (extracellular to periplasm) (GLYC2Ptex)
   Glycerol 2-phosphate [extracellular space] <-> Glycerol 2-phosphate [periplasm]
   Genes: ompC [ECED1_2681] or phoE [ECED1_0275] or ompF [ECED1_0959]
   MetaNetX MNXR100319

129. Glycerol-3-phosphate transport via diffusion (extracellular to periplasm) (GLYC3Ptex)
   Glycerol 3-phosphate [extracellular space] <-> Glycerol 3-phosphate [periplasm]
   Genes: phoE [ECED1_0275] or ompF [ECED1_0959] or ompC [ECED1_2681]
   Rhea 34969, 34967; MetaNetX MNXR100308

130. D-glycerate transport via diffusion (extracellular to periplasm) (GLYCAtex)
   (R)-Glycerate [extracellular space] <-> (R)-Glycerate [periplasm]
   Genes: phoE [ECED1_0275] or ompF [ECED1_0959] or ompC [ECED1_2681]
   MetaNetX MNXR100323

131. D-gluconate transport via diffusion (extracellular to periplasm) (GLCNtex)
   D-Gluconate [extracellular space] <-> D-Gluconate [periplasm]
   Genes: phoE [ECED1_0275] or ompF [ECED1_0959] or ompC [ECED1_2681]
   MetaNetX MNXR100210

132. Glycolate transport via diffusion (extracellular to periplasm) (GLYCLTtex)
   Glycolate [extracellular space] <-> Glycolate [periplasm]
   Genes: phoE [ECED1_0275] or ompF [ECED1_0959] or ompC [ECED1_2681]
   Rhea 29448, 29450; MetaNetX MNXR100333

133. Glycerol transport via diffusion (extracellular to periplasm) (GLYCtex)
   Glycerol [extracellular space] <-> Glycerol [periplasm]
   Genes: phoE [ECED1_0275] or ompF [ECED1_0959] or ompC [ECED1_2681]
   Rhea 29676, 29678; MetaNetX MNXR100343

134. D-glucarate transport via diffusion (extracellular to periplasm) (GLCRtex)
   D-Glucarate [extracellular space] <-> D-Glucarate [periplasm]
   Genes: phoE [ECED1_0275] or ompF [ECED1_0959] or ompC [ECED1_2681]
   Rhea 28477, 28476; MetaNetX MNXR100222